D-mannose 1-phosphate transporter (3-hydroxy-3-methylglutaryl-CoA transporter, ?, UniProt Z0Z000)

Organism: Arabidopsis thaliana

Function
3-hydroxy-3-methylglutaryl-CoA transporter is a predicted transporter localized to the mitochondria inner membrane that is theorized to import 3-hydroxy-3-methylglutaryl-CoA into the mitochondrial matrix from the cytosol.

Transport
D-Mannose 1-phosphate: Chloroplast => Cytosol; transporter in Chloroplast